Pathway figure: S100P signaling pathways associated with angiogenesis, cell cycle and drug resistance in tumors
Paper: Multiple roles of S100P in pan carcinoma: Biological functions and mechanisms (Review). Xinlong Wang, et al. Oncol Rep. 2025 Jun;53(6). PMC12012437, F2
Automatic matches of the figure's words to Homo sapiens gene names (unchecked): TFF1, CDH1, S100P, LPXN

Caption: S100P signaling pathways associated with angiogenesis, cell cycle and drug resistance in tumors. LASP-1, LIM and SH3 domain protein 1; PI3K, phosphoinositide 3-kinase; LPXN, leupaxin; AKT, protein kinase B; TFF1, trefoil factor 1; TGF-β, transforming growth factor-β; RAS, rat sarcoma viral oncogene homolog; MEK, MAPK kinase; MAPK, mitogen-activated protein kinase
